Organism: Escherichia coli K-12 MG1655
Source: CoryneRegNet 7

Activated targets (9):
Operon starting at b0365
  - tauB (b0366), taurine ABC transporter ATP binding subunit: experimental (RegulonDB)
  - tauA (b0365), taurine ABC transporter periplasmic binding protein: site AGTAATTGCATATTTAATCTTTCCTTAGCCGTTTTTTTGC, experimental (RegulonDB)
  - tauD (b0368), taurine dioxygenase: experimental (RegulonDB)
  - tauC (b0367), taurine ABC transporter membrane subunit: experimental (RegulonDB)
Operon starting at b0937
  - ssuE (b0937), NADPH-dependent FMN reductase: site ATATAAATTTTGTGTATCTTTTTCTGAAAATAAACTAAAG, experimental (RegulonDB)
  - ssuD (b0935), FMNH2-dependent alkanesulfonate monooxygenase: experimental (RegulonDB)
  - ssuB (b0933), aliphatic sulfonate ABC transporter ATP binding subunit: experimental (RegulonDB)
  - ssuA (b0936), aliphatic sulfonate ABC transporter periplasmic binding protein: experimental (RegulonDB)
  - ssuC (b0934), aliphatic sulfonate ABC transporter membrane subunit: experimental (RegulonDB)

Regulon: cbl regulon
Regulator gene: b1987, DNA-binding transcriptional activator Cbl
